Target: AOPEP
Organism: Homo sapiens
Identifier: Q8N6M6
Protein name: Aminopeptidase O

Regulation collected from pathway and interaction resources:
- AR (Androgen receptor) regulates transcription of AOPEP [HTRIdb; PMID 20610535]
- E2F4 (Transcription factor E2F4) regulates transcription of AOPEP [HTRIdb; PMID 17531812]
- FOXP3 (Forkhead box protein P3) regulates transcription of AOPEP [HTRIdb; PMID 20554955]

Intercellular roles and location: intracellular, receptor